OR2A4 (olfactory receptor, family 2, subfamily A, member 4)
Signalling relations curated in SPIKE. Organism: Homo sapiens.

- Member of: Olfactory receptors-F2 (family)